# MUC1-SH3KBP1 complex

Organism: Homo sapiens
Source: CORUM
Cell line: MDA- MB-231 cells
Purification: pull down; fluorescence microscopy
Reference: PMID 24072600

By associating with SH3KBP1 (CIN85) on invadopodia, MUC1 regulates its role in cell migration and invasion. SH3KBP1 (CIN85) associates with the hypoglycosylated tumor form of MUC1.

Subunits (2):
- MUC1 (mucin 1, cell surface associated): Mucin-1
- SH3KBP1 (SH3 domain containing kinase binding protein 1): SH3 domain-containing kinase-binding protein 1

Synonyms: CIN85-MUC1 complex
Functions: cytoplasm; cytoskeleton; plasma membrane; cell migration
Disease: MUC1 and SH3KBP1 (CIN85) are both over-expressed in early as well as advanced clinical stages of breast cancer and co-localize on invadopodia-like structures implicated in cell invasion.
